Organism: Schizosaccharomyces pombe
Source: Gene Ontology annotations (PomBase)

Regulated targets (1):
- ras1 (SPAC17H9.09c), GTPase Ras1: target of GTPase activator activity, experiment, during or as part of positive regulation of mating projection assembly, PMID 24147005

Protein: gap1
Regulator gene: SPBC646.12c, GTPase-activating protein Gap1
